Epac1 signalosome in cardiac stress conditions
The Epac1 Protein: Pharmacological Modulators, Cardiac Signalosome and Pathophysiology. Marion Bouvet, et al. Cells. 2019 Dec;8(12):1543. PMC6953115, F2

Epac1 signalosome in cardiac stress conditions. (A) Ischemia. In the context of cardiac ischemia, mitochondrial Epac1 is activated by the soluble adenylyl cyclases (sAC) and decreases reactive oxygen species (ROS) detoxification through isocitrate dehydrogenase 2 (IDH2) inhibition. In addition, Epac1 facilitates Ca2+ exchange from the endoplasmic reticulum (ER) to the mitochondrion by enhancing the formation of a Ca2+-handling macromolecular complex composed of voltage-dependent anion channel 1 (VDAC1), the chaperone glucose-regulated protein 75 (GRP75), and the inositol-1,4,5-trisphosphate (IP3) receptor 1 (IP3R1) between the ER and the mitochondrion interface. Epac1-induced Ca2+ overload and ROS accumulation promotes mitochondrial permeability transition pore (mPTP) opening and cardiomyocyte death. (B) Adrenergic stress. Under chronic β-adrenergic receptor (β-AR) stimulation, the β-arrestin/Epac1 complex is recruited at the plasma membrane and activates a Rap2/phospholipase C (PLC)ε pathway to induce 1,4,5-trisphosphate production. This signalling pathway converges to the nucleus to promote nuclear Ca2+ load, Ca2+/calmodulin-dependent protein kinase II (CaMKII) activation, histone deacetylase type 4 (HDAC4) nuclear export and eventually activation of the prohypertrophic transcription factor, myocyte enhancer factor 2 (MEF2). In addition, Epac1 induces G-protein receptor kinase 5 (GRK5) nuclear import and histone deacetylase type 5 (HDAC5) nuclear export to promote MEF2 activity. Yet, Epac1 prohypertrophic signalling includes the phosphatase calcineurin (CaN) and nuclear factor of activated T cells (NFAT). cAMP synthesized at the Golgi by intracellular β-AR may also stimulate the prohypertrophic Epac1/PLCε/A-kinase anchoring protein (mAKAP) signalling at the nuclear membrane of cardiomyocytes. (C) Arrhythmia. Epac1 activation contributes to cardiac rhythm disorders by increasing the expression level of pro-arrhythmic channels (transient receptor potential canonical (TRPC) 3/4 and potassium voltage-gated channel (KCN)). Epac1 also promotes spontaneous diastolic Ca2+ leak via CaMKII-dependent ryanodine receptors (RyR) hyperphosphorylation.

Automatic matches of the figure's words to Homo sapiens gene names (unchecked): TRPC3, IDH2, HDAC4, HDAC5
